MNXR154555: reaction in the MetaNetX namespace

Reaction: Arabl D c + NADP(+) = D-arabinose + NADPH
Not balanced or not checked.

The same reaction in each source database:
- BiGG ALDR: Nicotinamide adenine dinucleotide phosphate + Arabl  D c = H+ + Nicotinamide adenine dinucleotide phosphate - reduced + D Arabinose C5H10O5
